Compound: 2-Chlorophenol
KEGG compound C14219
Also called: 2-Chloro-1-hydroxybenzene

Properties
Formula: C6H5ClO
Exact mass: 128.0029
Mol weight: 128.55

Comment
3-Chlorophenol
4-Chlorophenol

Cross-references
CAS: 95-57-8
PubChem: 7847029
PDB-CCD: 2CH[PDBj]
NIKKAJI: J3.566A
